Sycp1: innate immunity interactions
Curated in InnateDB. Organism: Mus musculus.

Prdm9 interacts with Sycp1 (physical association). anti bait coimmunoprecipitation, spermatocyte, testis, PMID 27932493
Sycp1 interacts with Sycp3 (physical association). anti bait coimmunoprecipitation, spermatocyte, testis, PMID 27932493